PLAU-THBS1 complex
Homo sapiens, CORUM

Complex formation of TSP (THBS1 ) with uPA (PLAU) may serve to localize, concentrate, and protect these enzymes on cell surfaces and within the extracellular matrix, thereby providing a reservoir of plasminogen activator activity. In addition to the two-chain form of urokinase (uPA), the single-chain form of urokinase (scuPA) can also bind to TSP. (PMID:2141608)

Synonyms: uPA-TSP complex
Functions: positive regulation of plasminogen activation
Cell line: platelet
Purification: enzyme linked immunosorbent assay
Reference: PMID 2141608

Subunits (2):
- PLAU (plasminogen activator, urokinase): Urokinase-type plasminogen activator
- THBS1 (thrombospondin 1): Thrombospondin-1
